An enzyme

## Reaction
  Release of an N-terminal aspartate or glutamate from a peptide, with a preference for aspartate

Name of this enzyme: aspartyl aminopeptidase
EC 3.4.11.21
Class: Hydrolases > Acting on peptide bonds (peptidases) > Aminopeptidases

## Comment
  Aminoacyl-arylamides are poor substrates. This is an abundant cytosolic enzyme in mammalian cells, in peptidase family M18 of aminopeptidase I

## Orthologs
  aspartyl aminopeptidase (DNPEP, K01267): human DNPEP; budding yeast APE4; Arabidopsis AT5G04710, AT5G60160

## History
  EC 3.4.11.21 created 2000

## References
  Kelly JA et al. An aminopeptidase from mouse brain cytosol that cleaves N-terminal acidic amino acid residues. J Neurochem 40:1727-34 (1983) PMID:6854330
  Wilk S et al. Purification, characterization, and cloning of a cytosolic aspartyl aminopeptidase. J Biol Chem 273:15961-70 (1998) PMID:9632644
